Organism: Bacillales
Source: RegPrecise 3
Regulator type: Transcription factor
Genomes: Bacillus clausii KSM-K16 (2 genes); Bacillus subtilis subsp. subtilis str. 168 (5 genes); Bacillus cereus ATCC 14579 (5 genes); Bacillus halodurans C-125 (3 genes); Paenibacillus sp. JDR-2 (4 genes); Bacillus amyloliquefaciens FZB42 (5 genes)
Most common sites: GTGTACTATGTTACTCATACAC, GTGTACTATTTAAATAGAACAC, GTGTATTATTTAACTAGTACAC, GTGTACTATTTCATTAGCACAA, GTGTACTATTCAACTATAACAC

Regulated gene orthologs, most conserved first:
- yhcF (Transcriptional regulator, GntR family): 5 of 6 genomes (BSU09060, BC1356, BH0383, Pjdr2_3930, RBAM_009330)
- yhcG (ABC-type multidrug transport system, ATPase component): 5 of 6 genomes (BSU09070, BC1357, BH0382, Pjdr2_3929, RBAM_009340)
- yhcH (ABC transporter, ATP-binding protein): 3 of 6 genomes (BSU09080, Pjdr2_3932, RBAM_009350)
- yhcI (ABC-type multidrug transport system, permease component): 3 of 6 genomes (BSU09090, Pjdr2_3931, RBAM_009360)
- bcrA (Bacitracin transport ATP-binding protein): 2 of 6 genomes (ABC1458, BC1359)
- bcrB (Bacitracin transport permease protein): 2 of 6 genomes (ABC1459, BC1360)
- yhcE (Putative integral inner membrane protein): 2 of 6 genomes (BSU09050, RBAM_009320)
- BH0384 (Hypothetical protein): 1 of 6 genomes (BH0384)

Regulog: YhcF - Bacillales
Biological process: Multidrug resistance; Multidrug efflux
Regulator family: GntR/Others
